Reaction: 2 NAD+ + 2 ALDH <-> Enzyme-ligand complex (SABIO-RK)
MetaNetX Reaction: MNXR172867